Target: G3BP1
Organism: Homo sapiens
Identifier: Q13283
Protein name: Ras GTPase-activating protein-binding protein 1

Regulation collected from pathway and interaction resources:
CSNK2A1 (Casein kinase II subunit alpha) inhibits G3BP1 [PhosphoSite, SIGNOR, Sparser, iPTMnet; PMID 11604510, 12642610, 23163895, 27022092, 27083003, 27920254, 31171631, 32302571, 32302572, 33065005]
CAPRIN1 (Caprin-1) activates G3BP1 [HINT, IntAct, SIGNOR, SPIKE; PMID 17210633, 18005740, 25784705, 34799561, 34901782, 35271311, 36279435, 38492217]
G3BP2 (Ras GTPase-activating protein-binding protein 2) activates G3BP1 [HINT, SIGNOR; PMID 33961781, 34901782, 35271311, 23279204]
CSK (Tyrosine-protein kinase CSK) acts on G3BP1 [DOMINO, HPRD, PhosphoPoint, SPIKE; PMID 15743820]
FYN (Tyrosine-protein kinase Fyn) acts on G3BP1 [PhosphoPoint, SPIKE; PMID 15743820]
ITK (Tyrosine-protein kinase ITK/TSK) acts on G3BP1 [PhosphoPoint, SPIKE; PMID 15743820]
JAK2 (Tyrosine-protein kinase JAK2) acts on G3BP1 [PhosphoPoint, SPIKE; PMID 15743820]
LCK (Tyrosine-protein kinase Lck) acts on G3BP1 [HPRD, PhosphoPoint, PhosphoSite, SPIKE, iPTMnet; PMID 15743820]
PARP10 (Protein mono-ADP-ribosyltransferase PARP10) activates G3BP1 [SIGNOR; PMID 37873303]
SRC (Proto-oncogene tyrosine-protein kinase Src) acts on G3BP1 [HPRD, PhosphoSite, iPTMnet; PMID 18698806]
Signalling regulators without a cited paper, each activates G3BP1: YES1 [Wang]
hsa-miR-197 targets the mRNA of G3BP1 [miRTarBase; PMID 38243224]
hsa-miR-589-5p targets the mRNA of G3BP1 [miRTarBase; PMID 35857217]
hsa-miR-622 targets the mRNA of G3BP1 [miRTarBase; PMID 33579337]
Phosphorylation at Tyr56 by LCK [HPRD, PhosphoSite]
Phosphorylation at Tyr133 by SRC [HPRD, PhosphoSite]
Phosphorylation at Ser149 by CSNK2A1 [PhosphoSite, SIGNOR, Sparser; PMID 27920254, 33065005]
Binding partners, no direction known: ATXN2L [HINT, IntAct; PMID 19615732, 23209657]; EIF4G1 [HINT, SPIKE; PMID 18005740, 19615732]; G3BP1 [BioGRID, HINT, HPRD; PMID 12642610, 24324649, 27383630, 33495715, 35240128, 36183834, 36279435, 38284934, 38492217, 8649363]; ULK1 [SPIKE; PMID 20562859]; USP10 [ELM, HINT, HPRD, HuRI, IntAct; PMID 11439350, 25658430, 19615732, 21455491, 24998844, 27022092, 33495715, 33961781, 34901782, 35271311, 36279435, 38492217, 32296183]

Intercellular roles and location: intracellular
SIGNOR pathways: COVID-19 Causal Network; Innate Immune Response; SARS-CoV STRESS GRANULES
NetPath pathways: Kit Receptor